Olfr935 (MGI:MGI:3030769)
Organism: Mus musculus
Type: Gene Ontology causal activity model

Annotated activities:
- Or8g21 acts causally upstream of or within sensory perception of smell [PMID 14611657]
- Or8g21 acts causally upstream of or within G protein-coupled receptor signaling pathway [PMID 14611657]
- Or8g21 has olfactory receptor activity [PMID 14611657]
Other statements:
- Or8g21 (located in membrane) [PMID 14611657]